Pathway figure: YAP-mediated gene expression in liver fibrosis
Paper: Mechanosignaling via Integrins: Pivotal Players in Liver Fibrosis Progression and Therapy. Aigul Sharip, et al. Cells. 2025 Feb;14(4). PMC11854242, F5
Candidate Homo sapiens genes, from OCR of the figure and alias matching: LPA, RHOA, MST1, SAV1, ROCK2, LATS2, LATS1, SRC, ANKRD1, COL1A1

Caption: YAP-mediated gene expression in liver fibrosis. Simplified scheme showing the regulation of profibrotic gene expression by YAP during liver fibrosis and the attenuation of gene expression by the inhibitor verteprofin. When the Hippo pathway is activated, the active Hippo core kinase complex phosphorylates YAP at five serine residues, leading to either the cytoplasmic retention of YAP through interaction with 14-3-3 proteins or the degradation of YAP by the proteasome. Inactivation of the Hippo core kinase complex in response to initial tissue injury or mechanotransduction prevents YAP phosphorylation, allowing its nuclear translocation. Once in the nucleus, YAP forms a complex with TEAD transcription factors, leading to the upregulation of profibrotic genes, such as CTGF, COL1A1, ACTA2, and ANKRD1, among others. Treatment of HSCs or animal models with the FDA-approved drug verteprofin, which blocks the interaction between YAP and TEADs, inhibits YAP/TEAD-mediated profibrotic gene expression, HSC activation, and the progression of fibrosis. The precise mechanism leading to the activation of Hippo pathway activity in response to upstream signals during liver fibrosis remains to be fully determined. However, when cells encounter a rigid ECM, they respond by adjusting their cytoskeletal tension through integrin-mediated focal adhesions, which link the ECM to the intracellular F-actin cytoskeleton, involving kinases, such as Src and FAK, and adhesion proteins, such as vinculin, talin, and paxillin. Integrin-mediated mechanosignaling induces RhoA activation via RHO-GEFs, which triggers the reorganization of the cytoskeleton. RhoA, via the ROCK2-dependent regulation of myosin II motors, also promotes an increase in actomyosin tension. The increase in cell contractility, among other actin-dependent mechanisms, modulates YAP/TAZ nuclear translocation by inhibiting Hippo pathway signaling. YAP/TAZ then interact with TEAD transcription factors to promote target gene expression. Multiple other upstream inputs, such as GPCR signaling induced by ligands such as ET-1, Ang II, S1P, and LPA, can inhibit Hippo signaling via RhoA. Abbreviations: ACTA2, smooth muscle actin (SMA); AngII, angiotensin II; ANKRD1, ankyrin repeat domain 1; COL1A1, collagen type I alpha 1; CTGF, connective tissue growth factor; ECM, extracellular matrix; ET-1, endothelin-1; FN1, fibronectin 1; FAK, focal adhesion kinase; HSC, hepatic stellate cell; LPA, lysophosphatidic acid; MLC, myosin light chain; RHO-GEF, Rho guanine nucleotide exchange factor; S1P, sphingosine-1-phosphate; SRF, serum response factor; TGF-β, transforming growth transforming growth factor beta. The compounds that can influence some stages of the Hippo/YAP/TAZ pathway are highlighted in red. (Created with BioRender.com, accessed on 2 February 2025)
